Pathway figure: HDAC5 regulates MEF2A expression by influencing the ERK/EGR1 signaling pathwayVentricular remodeling induces cytoplasm translocation of HDAC5
Paper: HDAC5 inhibition attenuates ventricular remodeling and cardiac dysfunction. Chenxi Zhu, et al. Orphanet J Rare Dis. 2023;18(NA):266. PMC10476361, F6
Candidate Homo sapiens genes, from OCR of the figure and alias matching: HDAC5, EGR1, MEF2A

Caption: HDAC5 regulates MEF2A expression by influencing the ERK/EGR1 signaling pathwayVentricular remodeling induces cytoplasm translocation of HDAC5. Inhibition of ERK/EGR1 by HDAC5 results in a marked upregulation of MEF2A, which consequently contributes to the promotion of TAC-induced ventricular remodeling and Ang II-induced hypertrophy in H9C2 cells
